Reaction: 1-nitro-7-hydroxy-8-glutathionyl-7,8-dihydronaphthalene glutathione-lyase (epoxide-forming)
KEGG reaction R07023

Equation
1-Nitronaphthalene-7,8-oxide + Glutathione <=> 1-Nitro-7-hydroxy-8-glutathionyl-7,8-dihydronaphthalene

Compounds
  Glutathione (C00051, C10H17N3O6S)
  1-Nitronaphthalene-7,8-oxide (C14802, C10H7NO3)
  1-Nitro-7-hydroxy-8-glutathionyl-7,8-dihydronaphthalene (C14803, C20H24N4O9S)

Substrate-product pairs
  Glutathione / 1-Nitro-7-hydroxy-8-glutathionyl-7,8-dihydronaphthalene (RC01704)
  1-Nitronaphthalene-7,8-oxide / 1-Nitro-7-hydroxy-8-glutathionyl-7,8-dihydronaphthalene (RC01759)

Pathways
  Metabolism of xenobiotics by cytochrome P450 (map00980)

Enzymes
  glutathione transferase (EC 2.5.1.18)

Orthologs
  glutathione S-transferase (GST, gst, K00799): human GSTO2, GSTA5, GSTT4, GSTA1, GSTA2, GSTA3, GSTA4, GSTM1, GSTM2, GSTM3, GSTM4, GSTM5, GSTP1, GSTT1, GSTT2, MGST1, MGST2, MGST3, GSTT2B, GSTO1; budding yeast GTT1, URE2; Arabidopsis GSTF7, GSTF6, GSTF5, GSTF4, GSTU18, ERD9, GSTU24, GSTU25, GSTU26, GSTU13, GSTU14, GSTF14, GSTU28, GSTU15, GSTU16, AT1G65820, GSTU12, GSTU11, GSTU10, GSTU23, GSTU22, GSTU21, GSTU20, GSTU19, GSTF3, GSTU7, GSTU6, GSTU5, GSTU4, GSTU3, GSTU2, GSTU1, GSTF9, GSTF10, GSTF8, GSTF11, GSTU8, GSTU27, GSTL2, ATGSTF13, GSTF2, GSTL1, GSTL3, GSTF12, GSTT1, GSTT3, GSTT2, GSTU9; E. coli gstB, gstA, yfcF
  prostaglandin-H2 D-isomerase / glutathione transferase (HPGDS, K04097): human HPGDS
  glutathione S-transferase kappa 1 (GSTK1, K13299): human GSTK1
  glutathione S-transferase P (GSTP, K23790): human GSTP1

Comment
  glutathione S-transferase
